Reaction: CMP-N-acetylneuraminate + Asialo-GM1 <=> CMP + GM1b
KEGG reaction R05957

## Equation
CMP-N-acetylneuraminate + Asialo-GM1 <=> CMP + GM1b

## Pathways
Glycosphingolipid biosynthesis - ganglio series (map00604)
Metabolic pathways (map01100)

## Enzymes
2.4.99.3 Transferred to (EC 2.4.3.2)

## Orthologs
beta-galactoside alpha-2,3-sialyltransferase (sialyltransferase 4A) (ST3GAL1, K00780): human ST3GAL1
beta-galactoside alpha-2,3-sialyltransferase (sialyltransferase 4B) (ST3GAL2, K03368): human ST3GAL2
